bap1 (ZFIN:ZDB-GENE-050208-492)
Organism: Danio rerio
Type: Gene Ontology causal activity model

Annotated activities:
- bap1 acts causally upstream of or within Notch signaling pathway [mutant phenotype: PMID 20040115]
- bap1 acts causally upstream of or within cranial skeletal system development [mutant phenotype: PMID 28450118]